Organism: Homo sapiens

Complexes listed under this subunit:
- [this subunit] x5 [PDB; PDB:7ayy, PDB:6rlw]

Subunit: OGG1